bortezomib
Type: synthetic organic, approved drug

Targets:
1. Plasmodium falciparum proteasome subunit beta type-5 (inhibitor, inhibition; pIC50 7.3; plasmodium falciparum; Fluorogenic peptide assay used to assess purified Pf20S proteasome activity; PMID 30373366)
2. Plasmodium falciparum proteasome subunit beta type-5 (pIC50 7.5; plasmodium falciparum hb3; [3H]-hypoxanthine incorporation; PMID 17956613)
3. Plasmodium falciparum proteasome subunit beta type-5 [PF3D7_1011400] (pIC50 7.5; plasmodium falciparum 3d7; [3H]-hypoxanthine incorporation; PMID 17956613)
4. Plasmodium falciparum proteasome subunit beta type-5 (pIC50 7.4; plasmodium falciparum dd2; [3H]-hypoxanthine incorporation; PMID 17956613)
5. Plasmodium falciparum proteasome subunit beta type-5 (pIC50 7.4; plasmodium falciparum w2; [3H]-hypoxanthine incorporation; PMID 17956613)
6. proteasome 20S subunit beta 5 [PSMB5] (inhibitor, inhibition; pIC50 7.7; human; PMID 19428245)